Equation: N-demethylindolmycin + S-adenosyl-L-methionine = indolmycin + S-adenosyl-L-homocysteine + H(+)
Left side:
- N-demethylindolmycin [N-demethylindolmycin(1+)]: CHEBI:91178; formula C13H14N3O2, charge 1; SMILES C[C@H](c1c[nH]c2ccccc12)[C@@H]1OC(N)=[NH+]C1=O
- S-adenosyl-L-methionine [S-adenosyl-L-methionine zwitterion]: CHEBI:59789; formula C15H23N6O5S, charge 1; SMILES C[S+](CC[C@H]([NH3+])C(=O)[O-])C[C@H]1O[C@@H](n2cnc3c(N)ncnc32)[C@H](O)[C@@H]1O
Right side:
- indolmycin [indolmycin(1+)]: CHEBI:91179; formula C14H16N3O2, charge 1; SMILES CNC1=[NH+]C(=O)[C@H]([C@H](C)c2c[nH]c3ccccc23)O1
- S-adenosyl-L-homocysteine [S-adenosyl-L-homocysteine zwitterion]: CHEBI:57856; formula C14H20N6O5S, charge 0; SMILES Nc1ncnc2c1ncn2[C@@H]1O[C@H](CSCC[C@H]([NH3+])C(=O)[O-])[C@@H](O)[C@H]1O
- H(+) [hydron]: CHEBI:15378; formula H, charge 1; SMILES [H+]
Reaction SMILES (left to right): [H][C@@]1([C@H](C)/C2=C/NC3=CC=CC=C32)OC(N)=[NH+]C1=O.C[S+](CC[C@H]([NH3+])C(=O)[O-])C[C@H]1O[C@@H](N2C=NC3=C2N=CN=C3N)[C@H](O)[C@@H]1O>>[H][C@@]1([C@H](C)/C2=C/NC3=CC=CC=C32)OC(NC)=[NH+]C1=O.NC1=NC=NC2=C1N=CN2[C@@H]1O[C@H](CSCC[C@H]([NH3+])C(=O)[O-])[C@@H](O)[C@H]1O.[H+]
Status: approved, chemically balanced.

Enzymes curated in Swiss-Prot (1 proteins, 1 organisms):
- Streptomyces griseus: ind7 (A0A0D4BSP3; experimental; PMID:25730866)

Literature: PMID:25730866

Enzyme classification: EC 2.1.1.328, N-demethylindolmycin N-methyltransferase
Cross-references: MetaCyc RXN-17534; KEGG R11534
Rhea entry RHEA:24726.
